A pathway in Mus musculus.

Interactions:
- Col4a1:Col5a3:Thbs4:Col5a1:Col11a2:Lamb3:Tnn:Col1a2:Ibsp:Col5a2:Col4a6:Thbs3:Lama2:Col2a1:Col4a4:Lama4:Lama5:Chad:Tnxb:Col1a1:Lama1:Vwf:Col3a1:Lamc3:Thbs2:Spp1:Fn1:Col11a1:Vtn:Comp:Lamc1:Lamb2:Lama3:Lamb1-1:Reln:Col4a2:Col6a2:LOC235580:Thbs1:Lamc2:Tnc:Tnr complex leads to ITGB; ITGA
- ITGB; ITGA -- Flna
- ITGB; ITGA leads to Src
- ITGB; ITGA leads to PKC
- ITGB; ITGA leads to Ptk2
- Src leads to Arhgap5
- Arhgap5 inhibits Rhoa:Rhob complex
- Rhoa:Rhob complex leads to Diap1 (Diaph1)
- Rhoa:Rhob complex leads to Rock2:Rock1 complex
- Rhoa:Rhob complex leads to Pip5k1c
- Diap1 (Diaph1) leads to Actg1:Actb complex + Stress fiber / FA formation (dashed line)
- Rock2:Rock1 complex leads to Myl6
- Rock2:Rock1 complex inhibits Ppp1r12a
- Myl6 leads to Actg1:Actb complex
- Ppp1r12a inhibits Myl6
- Pip5k1c leads to PIP2
- PIP2 leads to Vcl
- PIP2 leads to Actg1:Actb complex (dashed line)
- Vcl -- Actn1
- Actn1 -- Zyx
- PKC leads to Ptk2
- Ptk2 leads to Farp2
- Ptk2 leads to Src
- Ptk2 leads to Pxn
- Ptk2 leads to Capn1 (dashed line)
- Ptk2 leads to Bcar1
- Ptk2 leads to Shc1
- Ptk2 leads to Grb2
- Farp2 leads to Rhoa:Rhob complex
- Pxn leads to Actg1:Actb complex (dashed line)
- Capn1 inhibits Tln1
- Tln1 -- Vcl
- Bcar1 leads to Crk:Crk1 (Crkl) complex
- Crk:Crk1 (Crkl) complex leads to Dock1
- Crk:Crk1 (Crkl) complex leads to Rapgef1
- Dock1 leads to Rac2:Rac3:Rac1 complex
- Rac2:Rac3:Rac1 complex leads to Actg1:Actb complex + Filopodia lamellipodia formation (dashed line)
- Rac2:Rac3:Rac1 complex leads to Pak1:Pak3:Pak7 (Pak5):Pak2:Pak6:Pak4 complex
- Pak1:Pak3:Pak7 (Pak5):Pak2:Pak6:Pak4 complex leads to FA turnover (dashed line)
- Pak1:Pak3:Pak7 (Pak5):Pak2:Pak6:Pak4 complex leads to MEK (Sepp1 (Selenop):Map2k2:Map2k3:Map2k5:Map2k6:Map2k1 complex)
- Pak1:Pak3:Pak7 (Pak5):Pak2:Pak6:Pak4 complex leads to RAF (Raf1:Araf:Braf complex)
- MEK (Sepp1 (Selenop):Map2k2:Map2k3:Map2k5:Map2k6:Map2k1 complex) leads to ERK (Mapk6:Mapk1:Mapk4:Mapk7:Mapk12 complex)
- MEK (Sepp1 (Selenop):Map2k2:Map2k3:Map2k5:Map2k6:Map2k1 complex) inhibits Bad
- ERK (Mapk6:Mapk1:Mapk4:Mapk7:Mapk12 complex) leads to Elk1
- ERK (Mapk6:Mapk1:Mapk4:Mapk7:Mapk12 complex) leads to Bcl2
- Elk1 leads to DNA
- DNA leads to Ccnd2:Ccnd3:Ccnd1 complex
- DNA leads to Birc4:Birc3:Birc2 complex
- Bcl2 leads to Cell survival (dashed line)
- RAF (Raf1:Araf:Braf complex) leads to MEK (Sepp1 (Selenop):Map2k2:Map2k3:Map2k5:Map2k6:Map2k1 complex)
- RAF (Raf1:Araf:Braf complex) inhibits Bad
- Rapgef1 leads to Rap1a:Rap1b complex
- Rap1a:Rap1b complex leads to Mapk9:Mapk8 complex
- Rap1a:Rap1b complex leads to Braf
- Mapk9:Mapk8 complex leads to Jun
- Jun leads to DNA
- Braf leads to MEK (Sepp1 (Selenop):Map2k2:Map2k3:Map2k5:Map2k6:Map2k1 complex)
- Grb2 leads to Sos1
- Sos1 leads to Ha-Ras
- Ha-Ras leads to RAF (Raf1:Araf:Braf complex)
- Mylk:Mylk2 complex leads to Myl6
- ITGB -- Cav (Cav1)
- Pten inhibits Ptk2
- Pten inhibits PIP3
- PIP3 leads to Pdpk1
- PIP3 leads to Akt3:Akt1:Akt2 complex
- PIP3 leads to Ilk
- PIP3 leads to Vav1
- Pdpk1 leads to Akt3:Akt1:Akt2 complex
- Akt3:Akt1:Akt2 complex inhibits Gsk3b
- Akt3:Akt1:Akt2 complex leads to Apoptosis (dashed line)
- Gsk3b inhibits Catnb
- Catnb leads to DNA
- Apoptosis leads to Cell survival (dashed line)
- Ilk -- Parvb
- Ilk -- Pxn
- Ilk leads to Akt3:Akt1:Akt2 complex
- Parvb -- Actg1:Actb complex
- Vav1 leads to Rac2:Rac3:Rac1 complex
- Cav3:Cav2:Cav (Cav1) complex leads to Fyn
- Fyn leads to Pik3r5:Pik3cg:Pik3cb:Pik3cd:Pik3ca:Pik3r4:Pik3r1:Pik3r2 complex
- Fyn leads to Bcar1
- Fyn leads to Shc1
- Pik3r5:Pik3cg:Pik3cb:Pik3cd:Pik3ca:Pik3r4:Pik3r1:Pik3r2 complex leads to PIP3
- Cdc42 leads to Actg1:Actb complex (dashed line)
- Cdc42 leads to Pak1:Pak3:Pak7 (Pak5):Pak2:Pak6:Pak4 complex
- Cdc42 leads to Rac2:Rac3:Rac1 complex (dashed line)
- Rac3 leads to Mapk9:Mapk8 complex (dashed line)
- Hgf:Egf:Figf (Vegfd):Pdgfd:Pdgfc:Pdgfb:Igf1:Pgf:Pdgfa:Vegfb:Vegfc:Vegfa complex leads to Tesk2:Txk:Kdr:Met:Egfr:Srms:Styk1:Tnk2:Pdgfra:Blk:Flt1:Ptk6:Tnk1:Erbb2:Pdgfrb:Igf1r:Hck:Fgr complex
- Tesk2:Txk:Kdr:Met:Egfr:Srms:Styk1:Tnk2:Pdgfra:Blk:Flt1:Ptk6:Tnk1:Erbb2:Pdgfrb:Igf1r:Hck:Fgr complex leads to Ptk2
- Tesk2:Txk:Kdr:Met:Egfr:Srms:Styk1:Tnk2:Pdgfra:Blk:Flt1:Ptk6:Tnk1:Erbb2:Pdgfrb:Igf1r:Hck:Fgr complex leads to Shc3:Shc1 complex
- Shc3:Shc1 complex leads to Grb2

Also drawn, without a connecting line: Itgb6:Pelo:Itga11:Itga7:Itgam:Itga2:Itgb4:Itga5:Itgb8:Itgad:Itgb3:Itga10:Itga3:Itga6:Itgav:Itgax:Itgb2:Itga2b:Itgb7:Itga4:Itgb1:Itga8:Itgae:Itga9:Itgb5:Itgal complex; Vasp

Genes and proteins (188): Col4a1, Tesk2, Actg1, Pdpk1, Rac2, Gsk3b, Mylk, Col5a3, Thbs4, Txk, Fyn, Sos1, Col5a1, Itgb6, Pelo, Rap1a, Cav3, Kdr, Bad, Itga11, Rac3, Col11a2, Lamb3, Selenop, Grb2, Tnn, Bcl2, Raf1, Farp2, Capn1, Hgf, Met, Egfr, Rhoa, Itga7, Itgam, Col1a2, Mapk9, Pik3r5, Ibsp, Pak1, Col5a2, Srms, Ilk, Col4a6, Mylk2, Pak3, Thbs3, Itga2, Birc3, Lama2, Rapgef1, Pip5k1c, Col2a1, Col4a4, Mapk6, Egf, Itgb4, Itga5, Birc2, Lama4, Itgb8, Itgad, Itgb3, Rock2, Lama5, Styk1, Dock1, Chad, Shc3, Itga10, Araf, Crk, Map2k2, Map2k3, Tnxb, Parvb, Pik3cg, Itga3, Col1a1, Itga6, Vegfd, Braf, Flna, Mapk1, Ccnd2, Pdgfd, Diaph1, Ppp1r12a, Itgav, Ptk2, Vcl, Lama1, Vwf, Col3a1, Vav1, Akt3, Itgax, Pak5, Tnk2, Itgb2, Pdgfra, Ccnd3, Pdgfc, Map2k5, Itga2b, Rap1b, Blk, Flt1, Mapk8, Rac1, Lamc3, Rock1, Ptk6, Thbs2, Cdc42, Itgb7, Zyx, Src, Pak2, Pdgfb, Tnk1, Spp1, Map2k6, Pak6, Mapk4, Crkl, Fn1, Arhgap5, Col11a1, Itga4, Cav2, Cav1, Vtn, Igf1, Shc1, Actn1, Pgf, Pak4, Rhob, Pdgfa, Mapk7, Akt1, Pxn, Pik3cb, Pik3cd, Erbb2, Pdgfrb, Map2k1, Comp, Lamc1, Ccnd1, Lamb2, Igf1r, Vegfb, Tln1, Pik3ca, Lama3, Hck, Pten, Vegfc, Lamb1, Elk1, Reln, Pik3r4, Col4a2, Actb, Itgb1, Itga8, Itgae, Itga9, Vegfa, Col6a2, Itgb5, Thbs1, Itgal, Bcar1, Akt2, Pik3r1, Pik3r2, Lamc2, Vasp, Tnc, Myl6, Jun, Mapk12, Fgr, Tnr

This is the pathway: Focal adhesion
Mus musculus pathway, WikiPathways WP85
Classified as: cell adhesion signaling pathway

Cell-matrix adhesions play essential roles in important biological processes including cell motility, cell proliferation, cell differentiation, regulation of gene expression and cell survival. At the cell-extracellular matrix contact points, specialized structures are formed and termed focal adhesions, where bundles of actin filaments are anchored to transmembrane receptors of the integrin family through a multi-molecular complex of junctional plaque proteins. Some of the constituents of focal adhesions participate in the structural link between membrane receptors and the actin cytoskeleton, while others are signaling molecules, including different protein kinases and phosphatases, their substrates, and various adapter proteins. Integrin signaling is dependent upon the non-receptor tyrosine kinase activities of the FAK and src proteins as well as the adaptor protein functions of FAK, src and Shc to initiate downstream signaling events. These signalling events culminate in reorganization of the actin cytoskeleton; a prerequisite for changes in cell shape and motility, and gene expression. Similar morphological alterations and modulation of gene expression are initiated by the binding of growth factors to their respective receptors, emphasizing the considerable crosstalk between adhesion- and growth factor-mediated signaling.

Diagram labels: Cell motility; Regulation of actin cytoskeleton; ECM-receptor interactions; Actin polymerization; Wnt signaling; Cell proliferation; Phosphatidylinositiol signaling system; Cell cycle; Cytokine-cytokine receptor interactions; Integrin beta; Integrin alpha
Notes on components:
- Fyn: FYN; FYN oncogene related to SRC FGR YES [EC:2.7.1.112]
- Sos1: SOS1; son of sevenless homolog 1 (Drosophila)
- Rap1a: RAP1A; RAP1A member of RAS oncogene family
- Cav3: CAV3; caveolin 3
- Sepp1 (Selenop): SEPP1; selenoprotein P plasma
- Grb2: GRB2; growth factor receptor-bound protein 2
- Raf1: RAF1; v-raf-1 murine leukemia viral oncogene homolog 1 [EC:2.7.1.-]
- Ilk: ILK; integrin-linked kinase [EC:2.7.1.-]
- Mapk6: MAPK6; mitogen-activated protein kinase 6 [EC:2.7.1.-]
- Dock1: DOCK1; dedicator of cyto-kinesis
- Shc3: SHC3; neuronal Sh
- Araf: ARAF1; v-raf murine sarcoma 3611 viral oncogene homolog 1 [EC:2.7.1.-]
- Map2k2: MAP2K2; mitogen-activated protein kinase kinase 2 [EC:2.7.1.-]
- Map2k3: MAP2K3; mitogen-activated protein kinase kinase 3 [EC:2.7.1.-]
- Braf: BRAF; v-raf murine sarcoma viral oncogene homolog B1 [EC:2.7.1.-]
- Mapk1: MAPK1; mitogen-activated protein kinase 1 [EC:2.7.1.-]
- Ptk2: PTK2; PTK2 protein tyrosine kinase 2 [EC:2.7.1.112
- Vcl: VCL; vinculin
- Map2k5: MAP2K5; mitogen-activated protein kinase kinase 5 [EC:2.7.1.-]
- Rap1b: RAP1B; RAP1B member of RAS oncogene family
- Src: SRC; v-src sarcoma (Schmidt-Ruppin A-2) viral oncogene homolog (avian) [EC:2.7.1.112]
- Map2k6: MAP2K6; mitogen-activated protein kinase kinase 6 [EC:2.7.1.-
- Mapk4: MAPK4; mitogen-activated protein kinase 4 [EC:2.7.1.-]
- Cav2: CAV2; caveolin 2
- Cav (Cav1): CAV1; caveolin 1 caveolae protein 22kD
- Shc1: SHC1; SHC (Src homology 2 domain containing) transforming protein 1
- Mapk7: MAPK7; mitogen-activated protein kinase 7 [EC:2.7.1.-
- Map2k1: MAP2K1; mitogen-activated protein kinase kinase 1 [EC:2.7.1.-]
- Vasp: VASP; vasodilator-stimulated phosphoprotein
- Mapk12: MAPK12; mitogen-activated protein kinase 12 [EC:2.7.1.-]
References:
- Comoglio PM et al. (2003) Interactions between growth factor receptors and adhesion molecules: breaking the rules. Curr Opin Cell Biol. PMID 14519391
- Lee JW et al. (2004) Mitogenic signal transduction by integrin- and growth factor receptor-mediated pathways. Mol Cells. PMID 15179030
- Oloumi A et al. (2004) Regulation of E-cadherin expression and beta-catenin/Tcf transcriptional activity by the integrin-linked kinase. Biochim Biophys Acta. PMID 15053919
- Stupack DG et al. (2002) Get a ligand, get a life: integrins, signaling and cell survival. J Cell Sci. PMID 12235283
- Berman AE et al. (2003) Integrins: structure and signaling. Biochemistry (Mosc). PMID 14756624
- Hlobilková A et al. (2003) The mechanism of action of the tumour suppressor gene PTEN. Biomed Pap Med Fac Univ Palacky Olomouc Czech Repub. PMID 15034601
- Vanhaesebroeck B et al. (2000) The PI3K-PDK1 connection: more than just a road to PKB. Biochem J. PMID 10698680
- Guo W et al. (2004) Integrin signalling during tumour progression. Nat Rev Mol Cell Biol. PMID 15459662
- Danen EH et al. (2001) Fibronectin, integrins, and growth control. J Cell Physiol. PMID 11573199
- Schlaepfer DD et al. (2004) Multiple connections link FAK to cell motility and invasion. Curr Opin Genet Dev. PMID 15108811
- Burridge K et al. (2004) Rho and Rac take center stage. Cell. PMID 14744429
- Mitra SK et al. (2005) Focal adhesion kinase: in command and control of cell motility. Nat Rev Mol Cell Biol. PMID 15688067
- Petit V et al. (2000) Focal adhesions: structure and dynamics. Biol Cell. PMID 11229600
- Parsons JT (2003) Focal adhesion kinase: the first ten years. J Cell Sci. PMID 12640026
- Turner CE (2000) Paxillin and focal adhesion signalling. Nat Cell Biol. PMID 11146675
- Schmitz AA et al. (2000) Rho GTPases: signaling, migration, and invasion. Exp Cell Res. PMID 11082269
- Nicholson KM et al. (2002) The protein kinase B/Akt signalling pathway in human malignancy. Cell Signal. PMID 11882383